Organism: Homo sapiens

Ligands in cell-cell communication lists:
- 17-Epiestriol: listed by MetaLinksDB; metabolite binding; score 393
- 17-Hydroxyprogesterone: listed by MetaLinksDB; metabolite binding; score 443
- 17a-Ethynylestradiol: listed by MetaLinksDB; metabolite binding; score 230
- 5b-Dihydrotestosterone: listed by MetaLinksDB; metabolite binding; score 212
- 9-cis-Retinoic acid: listed by MetaLinksDB; metabolite binding; score 459
- Aldosterone: listed by MetaLinksDB; metabolite binding; score 358
- Androstanedione: listed by MetaLinksDB; metabolite binding; score 290
- Androstenedione: listed by MetaLinksDB; metabolite binding; score 284
- Androstenol: listed by MetaLinksDB; metabolite binding; score 438
- Bexarotene: listed by MetaLinksDB; metabolite binding; score 274
- Budesonide: listed by MetaLinksDB; metabolite binding; score 322
- Calcitriol: listed by MetaLinksDB; metabolite binding; score 518
- Cholic acid: listed by MetaLinksDB; metabolite binding; score 388
- Crustecdysone: listed by MetaLinksDB; metabolite binding; score 478
- Danazol: listed by MetaLinksDB; metabolite binding; score 347
- Desoximetasone: listed by MetaLinksDB; metabolite binding; score 389
- Dexamethasone: listed by MetaLinksDB; metabolite binding; score 300
- Dihydrotestosterone: listed by MetaLinksDB; metabolite binding; score 544
- Epitestosterone: listed by MetaLinksDB; metabolite binding; score 291
- Estradiol: listed by MetaLinksDB; metabolite binding; score 397
- Ethynodiol Diacetate: listed by MetaLinksDB; metabolite binding; score 351
- Flunisolide: listed by MetaLinksDB; metabolite binding; score 294
- Fluocinonide: listed by MetaLinksDB; metabolite binding; score 437
- Fluorometholone: listed by MetaLinksDB; metabolite binding; score 249
- Flurandrenolide: listed by MetaLinksDB; metabolite binding; score 346
- Fluticasone propionate: listed by MetaLinksDB; metabolite binding; score 385
- Isoursodeoxycholic acid: listed by MetaLinksDB; metabolite binding; score 393
- Liothyronine: listed by MetaLinksDB; metabolite binding; score 335
- Lithocholic acid: listed by MetaLinksDB; metabolite binding; score 518
- Methyltestosterone: listed by MetaLinksDB; metabolite binding; score 352
- Mifepristone: listed by MetaLinksDB; metabolite binding; score 509
- Nandrolone: listed by MetaLinksDB; metabolite binding; score 363
- Norethindrone: listed by MetaLinksDB; metabolite binding; score 446
- Oleic acid: listed by MetaLinksDB; metabolite binding; score 388
- PA(16:0/16:0): listed by MetaLinksDB; metabolite binding; score 484
- Prednisolone: listed by MetaLinksDB; metabolite binding; score 306
- Progesterone: listed by MetaLinksDB; metabolite binding; score 488
- Spironolactone: listed by MetaLinksDB; metabolite binding; score 227
- Stanozolol: listed by MetaLinksDB; metabolite binding; score 301
- Testosterone: listed by MetaLinksDB; metabolite binding; score 443
- Testosterone Propionate: listed by MetaLinksDB; metabolite binding; score 310
- all-trans-Retinoic acid: listed by MetaLinksDB; metabolite activation; metabolite binding; score 394

Receptor: NR2E1
Protein name: Nuclear receptor subfamily 2 group E member 1